Pathway figure: Selection of three major metabolic pathways induced in Arabidopsis plants by
Paper: Metabolic and Transcriptomic Changes Induced in Arabidopsis by the Rhizobacterium Pseudomonas fluorescens SS101. Judith E. van de Mortel, et al. Plant Physiol. 2012 Dec;160(4):2173-2188. PMC3510139, Figure 4
Automatic matches of the figure's words to Homo sapiens gene names (unchecked): MAML2, SIDT1, MAML1, TMEM37, ABCC8, NPR1

Caption: Selection of three major metabolic pathways induced in Arabidopsis plants by . A, signaling pathway. B, Network involved in the biosynthesis of indole glucosinolates and camalexin. C, Network involved in the biosynthesis of aliphatic glucosinolates. Colored squares (leaves) and triangles (roots) represent statistically significant transcriptional changes induced in Arabidopsis by at 10, 14, or 18 . Red = up-regulated; green = down-regulated; yellow = statistically significant transcriptional changes with fold changes less than 2.0; white = no statistically significant difference. Detailed information for each gene can be found in .
